# probable ATP-dependent DNA helicase probable large helicase-related protein (LHR) (PA3272); also called lhr

Organism: Pseudomonas aeruginosa PAO1
Location: Cytoplasmic
Specific function: nucleic acid binding, ATP binding, hydrolase activity, acting on acid anhydrides, in phosphorus-containing anhydrides

## Gene Ontology
Function: nucleic acid binding; ATP binding; hydrolase activity, acting on acid anhydrides, in phosphorus-containing anhydrides